Left side:
- oripavine [oripavine(1+)]: CHEBI:194499; formula C18H20NO3, charge 1; SMILES COC1=CC=C2[C@H]3Cc4ccc(O)c5c4[C@@]2(CC[NH+]3C)[C@H]1O5
- S-adenosyl-L-methionine [S-adenosyl-L-methionine zwitterion]: CHEBI:59789; formula C15H23N6O5S, charge 1; SMILES C[S+](CC[C@H]([NH3+])C(=O)[O-])C[C@H]1O[C@@H](n2cnc3c(N)ncnc32)[C@H](O)[C@@H]1O
Right side:
- thebaine [thebaine(1+)]: CHEBI:59953; formula C19H22NO3, charge 1; SMILES COC1=CC=C2[C@H]3Cc4ccc(OC)c5c4[C@@]2(CC[NH+]3C)[C@H]1O5
- S-adenosyl-L-homocysteine [S-adenosyl-L-homocysteine zwitterion]: CHEBI:57856; formula C14H20N6O5S, charge 0; SMILES Nc1ncnc2c1ncn2[C@@H]1O[C@H](CSCC[C@H]([NH3+])C(=O)[O-])[C@@H](O)[C@H]1O
- H(+) [hydron]: CHEBI:15378; formula H, charge 1; SMILES [H+]
Reaction SMILES (left to right): CO/C1=C/C=C2/[C@H]3CC4=CC=C(O)C5=C4[C@@]2(CC[NH+]3C)[C@H]1O5.C[S+](CC[C@H]([NH3+])C(=O)[O-])C[C@H]1O[C@@H](N2C=NC3=C2N=CN=C3N)[C@H](O)[C@@H]1O>>COC1=C2O[C@H]3/C(OC)=C\C=C4\[C@H]5CC(=C\2[C@]43CC[NH+]5C)\C=C\1.NC1=NC=NC2=C1N=CN2[C@@H]1O[C@H](CSCC[C@H]([NH3+])C(=O)[O-])[C@@H](O)[C@H]1O.[H+]
Status: approved, chemically balanced.

Enzymes curated in Swiss-Prot (1 proteins, 1 organisms):
- Carapichea ipecacuanha (Ipecac) (Callicocca ipecacuanha): OMT2, 7'-O-demethylcephaeline 7'-O-methyltransferase IpeOMT2 (D3KY99; physiological direction left-to-right; experimental; PMID:20061395)

Literature: PMID:20061395

These participants make up RHEA:80655: oripavine + S-adenosyl-L-methionine = thebaine + S-adenosyl-L-homocysteine + H(+)
